Kury-Isidor syndrome
KEGG disease H02623
Category: Congenital malformation

Kury-Isidor syndrome (KURIS) is a syndromic neurodevelopmental disorder caused by rare germline missense BAP1 variants. Nuclear deubiquitinase BAP1 is a core component of multiprotein complexes that promote transcription by reversing the ubiquitination of histone 2A (H2A).

Genes
* BAP1 (BRCA1 associated deubiquitinase 1)

Networks
* Epigenetic regulation by Polycomb complexes (nt06523)

Classification
* Human diseases in ICD-11 classification > 20 Developmental anomalies > LD90  Conditions with disorders of intellectual development as a relevant clinical feature
* Pathway-based classification of diseases > Cellular process > nt06523  Epigenetic regulation by Polycomb complexes

Cross-references
* ICD-11: LD90.Y
* OMIM: 619762

References
* Kury S et al. Rare germline heterozygous missense variants in BRCA1-associated protein 1, BAP1, cause a syndromic neurodevelopmental disorder. Am J Hum Genet 109:361-372 (2022) doi:10.1016/j.ajhg.2021.12.011
